One subsystem of Yilmaz2016 - Genome scale metabolic model - Caenorhabditis elegans (iCEL1273) (BioModels MODEL1604210000), a genome-scale metabolic model of Caenorhabditis elegans: 2 reactions.

- D-Glucose <=> alpha-D-Glucose in the cytosol. D-Glucose to alpha D-Glucose, no gene assigned.
- D-Glucose <=> beta-D-Glucose in the cytosol. D-Glucose to beta D-Glucose, no gene assigned.

Subsystem: Artificial conversions